Stigmastane derivatives
=======================

SwissLipids class SLM:000501257.
Parent class: Steroids and derivatives
ChEBI: CHEBI:131702
Subclasses: Stigmastane sterols